# N-Formimino-L-glutamate
KEGG compound C00439
Also called: N-Formimidoyl-L-glutamate

## Properties
Formula: C6H10N2O4
Exact mass: 174.0641
Mol weight: 174.15

## Reactions
N-Formimino-L-glutamate + H2O <=> L-Glutamate + Formamide (R02285, EC 3.5.3.8)
N-Formimino-L-glutamate + H2O <=> N-Formyl-L-glutamate + Ammonia (R02286, EC 3.5.3.13)
5-Formiminotetrahydrofolate + L-Glutamate <=> Tetrahydrofolate + N-Formimino-L-glutamate (R02287, EC 2.1.2.5)
4-Imidazolone-5-propanoate + H2O <=> N-Formimino-L-glutamate (R02288, EC 3.5.2.7)

## Pathways
Histidine metabolism (map00340)
Metabolic pathways (map01100)

## Modules
Histidine degradation, histidine => N-formiminoglutamate => glutamate (M00045)

## Cross-references
PubChem: 3728
ChEBI: 18327 7274
PDB-CCD: NIG[PDBj]
J-GLOBAL: J193.205E
